UBN1: pathway-derived functional interactions
Reactome functional interaction network. Organism: Homo sapiens.

- UBN1 is acted on by [activation] RB1.
- UBN1 is functionally linked, without direction, to [activation, inhibition] TP53.
- UBN1 is functionally linked, without direction, to [same complex, shared input] ASF1A, CABIN1, HIRA, HMGA1, HMGA2.
- UBN1 is functionally linked, without direction, to [shared input] H1-0.
- UBN1 is inhibited by (-) [inhibition] EP400, LMNB1.